A compound

[Properties]
Formula: C10H15NO11PR3

[Reactions]
Aminoacyl-tRNA + Phosphatidylglycerol <=> this compound + tRNA (R04684)

[Pathways]
Glycerophospholipid metabolism (map00564)

[Classification]
Lipids > GP  Glycerophospholipids > GP04 Glycerophosphoglycerols > GP0409 Diacylglycerophosphomonoradylglycerols

Name of this compound: Aminoacyl-phosphatidylglycerol
KEGG compound C05976

[Comment]
Generic compound in reaction hierarchy

[Cross-references]
PubChem: 8256
